MNXR174761: monosaccharide-transporting ATPase

Reaction: N-acetyl-beta-neuraminate (MNXM1106047) [side 1] + H(+) (MNXM1) [side 1] + ADP (MNXM40333) [side 1] + phosphate (MNXM9) [side 1] = N-acetyl-beta-neuraminate (MNXM1106047) [side 2] + ATP (MNXM3) [side 1] + H2O (WATER) [side 1]
Mass and charge balanced. Transport between compartments.
Compounds:
- N-acetyl-beta-neuraminate (MNXM1106047; chebi:58705), C11H18NO9, charge -1, SMILES CC(=O)N[C@H]1[C@H]([C@H](O)[C@H](O)CO)O[C@](O)(C(=O)[O-])C[C@@H]1O
- H(+) (MNXM1; mnx:PROTON), H, charge 1, SMILES [H+]
- ADP (MNXM40333; chebi:456216), C10H12N5O10P2, charge -3, SMILES NC1=NC=NC2=C1N=CN2[C@@H]1O[C@H](COP(=O)([O-])OP(=O)([O-])[O-])[C@@H](O)[C@H]1O
- phosphate (MNXM9; chebi:43474), HO4P, charge -2, SMILES [H]OP(=O)([O-])[O-]
- ATP (MNXM3; chebi:30616), C10H12N5O13P3, charge -4, SMILES NC1=NC=NC2=C1N=CN2[C@@H]1O[C@H](COP(=O)([O-])OP(=O)([O-])OP(=O)([O-])[O-])[C@@H](O)[C@H]1O
- H2O (WATER; mnx:WATER), H2O, charge 0, SMILES [H]O[H]
EC numbers: 3.6.3.17 (Transferred entry: 7.5.2.8)

The same reaction in each source database:
- ModelSEED rxn18439 (monosaccharide-transporting ATPase; 3.6.3.17-RXN.ce.metaexp.CPD0-1123_CPD0-1123; ATP phosphohydrolase (monosaccharide-importing)): H2O [inside] + ATP [inside] + N-Acetyl-beta-neuraminate [outside] = ADP [inside] + Phosphate [inside] + H+ [inside] + N-Acetyl-beta-neuraminate [inside]
- VMH ACNAMabc: Water [cytosol] + ATP [cytosol] + N-acetylneuraminate [extracellular] => h [cytosol] + ADP [cytosol] + hydrogenphosphate [cytosol] + N-acetylneuraminate [cytosol]
- VMH ACNAMabcpp: Water [cytosol] + ATP [cytosol] + N-acetylneuraminate [periplasm] => h [cytosol] + ADP [cytosol] + hydrogenphosphate [cytosol] + N-acetylneuraminate [cytosol]
